13 reactions in ModelSEED biochemistry, ordered through shared intermediates.

1. UDP-glucose 4-epimerase (rxn00214): UDP-glucose <=> UDP-galactose. EC 5.1.3.2; dG'0 -0.7 +/- 0.0 kcal/mol (openTECR)
2. UTP:alpha-D-galactose-1-phosphate uridylyltransferase (rxn00355): UTP + H+ + D-Galactose 1-phosphate <=> PPi + UDP-galactose. EC 2.7.7.10; dG'0 0.7 +/- 0.4 kcal/mol (openTECR)
3. UDP-glucose:alpha-D-galactose-1-phosphate uridylyltransferase (rxn00701): UDP-glucose + D-Galactose 1-phosphate <=> UDP-galactose + Glucose-1-phosphate. EC 2.7.7.12; dG'0 0.2 +/- 0.3 kcal/mol (openTECR)
4. UTP:alpha-D-glucose-1-phosphate uridylyltransferase (rxn00213): UTP + H+ + Glucose-1-phosphate <=> PPi + UDP-glucose. EC 2.7.7.9; dG'0 0.7 +/- 0.4 kcal/mol (openTECR)
5. R06152 (rxn15418): H2O + Stachyose <=> Melitose + alpha-D-Galactose. EC 3.2.1.22
6. ATP:D-galactose 1-phosphotransferase (rxn15121): ATP + alpha-D-Galactose <=> ADP + H+ + D-Galactose 1-phosphate. EC 2.7.1.6; dG'0 -1.9 +/- 0.0 kcal/mol (openTECR)
7. UDP-glucose:alpha-D-galactose-1-phosphate uridylyltransferase (rxn19753): D-Galactose 1-phosphate + UDP-GLUCOSE <=> UDP-galactose + Glucose-1-phosphate. EC 2.7.7.12; dG'0 0.2 +/- 0.3 kcal/mol (openTECR)
8. UDPG pyrophosphorylase (rxn19777): UTP + H+ + Glucose-1-phosphate <=> PPi + UDP-GLUCOSE. EC 2.7.7.9; dG'0 0.7 +/- 0.4 kcal/mol (openTECR)
9. UDP-glucose epimerase (rxn27412): UDP-GLUCOSE <=> UDP-galactose. EC 5.1.3.2; dG'0 -0.7 +/- 0.0 kcal/mol (openTECR)
10. unnamed reaction (rxn45945): UDP-glucose <=> UDP-D-galactopyranose. EC 5.1.3.2; dG'0 -0.7 +/- 0.0 kcal/mol (openTECR)
11. Hexose-1-phosphate uridylyltransferase (rxn37681): UDP-glucose + D-Galactose 1-phosphate <=> Glucose-1-phosphate + UDP-D-galactopyranose. EC 2.7.7.12
12. unnamed reaction (rxn42452): UTP + H+ + D-Galactose 1-phosphate <=> PPi + UDP-D-galactopyranose. EC 2.7.7.10, 2.7.7.64; dG'0 0.7 +/- 0.4 kcal/mol (openTECR)
13. Raffinose galactohydrolase (rxn15141): H2O + Melitose <=> Sucrose + alpha-D-Galactose. EC 3.2.1.-, 3.2.1.22

Name of this MetaCyc pathway: stachyose degradation
Classes: Sugar Degradation; Carbohydrate Degradation; Degradation/Utilization/Assimilation
Contains: D-galactose detoxification; UDP-α-D-galactose biosynthesis